Automatic matches of the figure's words to Homo sapiens gene names (unchecked): IDH1, ACADSB, COX10, WDR46, YWHAB, ZFP36L1, TMED2, TLR3, PES1, PNO1, COX7B, GOT2, PSMD12, APOBEC3C, PSMD2, HNRNPU, HEG1, SP1, PTBP3, DHX15, DKC1, PSMA4, ADNP, BAX, PSMA2, TET2, TIMM17A, PRPF19, EFTUD2, RUNX1, MKKS, CSTF2, MEF2A, ETF1, PSMB7, DCAF13, APP, PRKCB, CYCS, OAT, NUP62, NAT10, HNRNPL, KLF13, PTBP1, PLAG1, TSR1, POP1, BCL9, FOXO1, PRKX, GPI, WDR12, CDKL5, TIMM50, HNRNPR, CRKL, SYNJ1, CPT1A, SENP3, PSMD1, SP2, KRAS, PSMB2, WDR4, TOMM22, NOL11, PUS7, RAN, NDUFA6, ALYREF, CBL, FLRT3, MAPK1, PSMC2, UTP20, WDR77, LTV1, SRSF1, PSMA3, SRSF2, FUS, NDUFS2, ACADVL, SURF1, RHOT2, FLT3, RAP2A, PEBP1, KLF10, ABCA1, SLC2A3, MXD1, STYX, BHLHE40, KLF6, PTPN22, LGALS9, PTGER4, ICAM1, PER1, PIK3R6, SH2B3, GAREM1, RASSF2, KARS1, IRS2, NFIL3, HMGB1, RHOB, ZDHHC9, YWHAE, JUN, ERN1, CD300A, SHANK3, MAP3K15, DUSP1, AMBP, TF, MAP2K2, AKAP12, PLEK, ATF3, CSF1, TGFB1, MAFF, CEBPB, PRDX1, GADD45A, JAG1, SOD1, KDM6B, NENF, PPP1R15A, AGER, LRP1, IRAK1, KLF2, AK4, TMEM97, LDHA, PSAT1, PSME3, TCEA1, GBE1, MLLT11, SKAP2, EDEM1, FADS1, CALR, HSPD1, TXNRD1, INSIG1, STARD4, FADS2, ABCF2, TRIB3, RPA1, SERPINH1, TFRC, RRM2, DHCR7, P4HA1, PNP, CCNF, PLK1, CD9, GSR, UNG, PDK1, G6PD, ASNS, PROX1, TOMM40, DDIT4, PPIA, BCAT1, DDX39A, IGF2BP1, ATF5, S1PR2, CD40, TNFRSF13C, CKAP4, CRMP1, HLA-DMB, CUX1, PRXL2A, ERG, FHIT, SOX11, HLA-DQA2, NES, GNG7, TP53INP1, MAP3K9, MSR1, CTIF, BNIP5, CCND2, CD109, RNASET2, TNFRSF10B, ISG20, NRP1, IL1RAP, RAG1, POU4F1, PIK3IP1, SREBF1

Caption: Functional enrichment analysis of IGF2BP1 regulated pathways in B-ALL. A) Rank distribution plots of genes in selected functional categories. For each pathway, the x-axis represents the gene’s rank based on RNA-Seq PC1 loadings, which segregates between genes more expressed in IGF2BP1 KO cells (right) and wild type cells (left). The y axis represents the gene’s rank based on RIP-Seq PC1 loadings, which positions RIP-enriched genes on top, and depleted genes at the bottom. Shown are selected gene names of top-ranked genes in each pathway B) GSEA results of leukemia-associated genes in IGF2BP1 KO Reh cells. X axis represents the pre-ranked list of genes based on PC1 loadings, which segregates between genes more expressed in IGF2BP1 KO cells (left) and wild type cells (right). Segment plots (bottom) highlight the position of genes from several genesets identified as up/down regulated in two independent studies comparing ETV6::RUNX1 with KMT2A and TCF3::PBX1 rearranged leukemias. The vertical axis in line plots (top) represents the cumulative Enrichment Score (ES) from GSEA, and NES is the overall normalized enrichment score (with FWER=familywise error rate) for each gene set. Color-coded names for some genes in selected gene sets are shown
Paper: RNA binding protein IGF2BP1 synergizes with ETV6-RUNX1 to drive oncogenic signaling in B-cell Acute Lymphoblastic Leukemia. Gunjan Sharma, et al. J Exp Clin Cancer Res. 2023;42(2):231. PMC10478443, F4
Pathway figure: Functional enrichment analysis of IGF2BP1 regulated pathways in B-ALL
